Reaction: 100 1D-myo-inositol 1-phosphate (MNXM1364687) + 100 N-tetracosanoylsphinganine (MNXM64020) = Inositol phosphorylceramide, ceramide-1 (24C), yeast-specific (MNXM8736) + 100 H2O (WATER)
Not balanced or not checked.
Compounds:
- 1D-myo-inositol 1-phosphate (MNXM1364687; chebi:58433), C6H11O9P, charge -2, SMILES O=P([O-])([O-])O[C@@H]1[C@H](O)[C@H](O)[C@@H](O)[C@H](O)[C@H]1O
- N-tetracosanoylsphinganine (MNXM64020; chebi:52961), C42H85NO3, charge 0, SMILES CCCCCCCCCCCCCCCCCCCCCCCC(=O)N[C@@H](CO)[C@H](O)CCCCCCCCCCCCCCC
- Inositol phosphorylceramide, ceramide-1 (24C), yeast-specific (MNXM8736; seedM:cpd15243)
- H2O (WATER; mnx:WATER), H2O, charge 0, SMILES [H]O[H]

The same reaction in each source database:
- ModelSEED: H2O + 0.01 Inositol phosphorylceramide, ceramide-1 (24C), yeast-specific = H+ + Inositol 1-phosphate + Ceramide-1 Sphinganine:n-C24:0)

Names: inositol phosphorylceramide, ceramide-1 (24C) phospholipase C; IPC124PLC_SC

Source identifiers: ModelSEED rxn13326
MetaNetX MNXR144838
